MNXR149438: histidine ammonia-lyase

Reaction: NH4(+) + 2,3-Ene acid = alpha-Amino acid
Not balanced or not checked.
EC numbers: 4.3.1.3 (histidine ammonia-lyase); 4.3.1.6 (beta-alanyl-CoA ammonia-lyase); 4.3.1.7 (ethanolamine ammonia-lyase); 4.3.1.9 (glucosaminate ammonia-lyase)

The same reaction in each source database:
- KEGG R06132: alpha-Amino acid <=> 2,3-Ene acid + Ammonia
